# Benzo[a]pyrene + Oxygen + NADH + H+ <=> Benzo[a]pyrene-cis-7,8-dihydrodiol + NAD+
KEGG reaction R09160

[Equation]
Benzo[a]pyrene + Oxygen + NADH + H+ <=> Benzo[a]pyrene-cis-7,8-dihydrodiol + NAD+

[Compounds]
NAD+ (C00003, C21H28N7O14P2)
NADH (C00004, C21H29N7O14P2)
Oxygen (C00007, O2)
H+ (C00080, H)
Benzo[a]pyrene (C07535, C20H12)
Benzo[a]pyrene-cis-7,8-dihydrodiol (C18275, C20H14O2)

[Substrate-product pairs]
NAD+ / NADH (RC00001)
Benzo[a]pyrene / Benzo[a]pyrene-cis-7,8-dihydrodiol (RC00091)

[Pathways]
Polycyclic aromatic hydrocarbon degradation (map00624)
Microbial metabolism in diverse environments (map01120)

[Enzymes]
(EC 1.14.12.-)

[Comment]
benzo[a]pyrene 7,8-dioxygenase
